dammara-20,24-diene biosynthesis

Organisms with evidence: Dryopteris crassirhizoma
Source: PlantCyc 17.0

Reactions in order:
1. squalene => dammara-20,24-dien (EC 5.4.99.37; RXN-9895)
   enzyme: dammaradiene synthase [Dryopteris crassirhizoma], encoded by DCD; evidence: PMID 18790509. Note: A Squalene synthase cDNA (DCD) was isolated and cloned from Dryopteris crassirhizoma by homology-based RT-PCR. DCD contains a 2058-bp open reading frame that encodes a 685 amino acid polypeptide exhibiting 66% identity to the previously identified fern SC, ACH, and 35-40% identity to bacterial SCs. Heterologous expression of DCD in yeast established it to be a dammaradiene synthase affording dammara-18(28),21-diene, a tetracyclic triterpene hydrocarbon.

Genes (1): DCD

Identifier: PWY-6095
Pathway class: Triterpenoid Biosynthesis
Linked pathways: squalene -> presqualene pyrophosphate + NAD(P)H + H+ => squalene + NAD(P)+ + pyrophosphate
Expected taxonomic range: cellular organisms
References: PMID 18154734, 18790509

Summary:
Several kinds of cyclic triterpene hydrocarbons are produced by ferns. The key enzyme that is responsible for the biosynthesis of triterpenes are squalene synthases. Dryopteris crassirhizoma, leaflets shows the presence of dammara-20,24-dien (DCD). The enzyme squalene cyclase (SC) that produces this product has been cloned and the DCD represents the first SC that produces a tetracyclic triterpene hydrocarbon [PMID 18790509].
